# zinc finger protein GLI1
KEGG ortholog K16797
Symbol: GLI1

## Pathways
cAMP signaling pathway (map04024)
Hedgehog signaling pathway (map04340)
Pathways in cancer (map05200)
Basal cell carcinoma (map05217)

## Diseases
Postaxial polydactyly (H01852)
Preaxial polydactyly (H02332)

## Functional classification
KEGG Orthology (KO) > Brite Hierarchies > Protein families: genetic information processing > Transcription factors
Transcription factors > Eukaryotic type > Zinc finger > Cys2His2 GLI-like

## Genes in model organisms
Homo sapiens (human): GLI1
Mus musculus (house mouse): Gli1
Rattus norvegicus (rat): Gli1
Danio rerio (zebrafish): gli1

## References
Hui CC and Angers S. Gli proteins in development and disease. Annu Rev Cell Dev Biol 27:513-37 (2011) doi:10.1146/annurev-cellbio-092910-154048
Koyabu Y et al. Physical and functional interactions between Zic and Gli proteins. J Biol Chem 276:6889-92 (2001) doi:10.1074/jbc.C000773200
